Curated chemical-gene interactions, Comparative Toxicogenomics Database
Organism: Bos taurus

The compound results in decreased activity of protein:
- PTGS2 (PMID 21807015)

Compound: 1,4-dihydroquinone (MeSH C403008)
